# NADH dehydrogenase [ubiquinone] iron-sulfur protein 7, mitochondrial (gene NDUFS7, UniProt O75251, HMDBP00180, locus 19p13.3); also called CI-20kD, Complex I-20kD, NADH-ubiquinone oxidoreductase 20 kDa subunit, PSST subunit

Organism: Homo sapiens
EC: 7.1.1.2
Location: Mitochondrion
General function: Involved in NADH dehydrogenase (ubiquinone) activity
Specific function: Core subunit of the mitochondrial membrane respiratory chain NADH dehydrogenase (Complex I) that is believed to belong to the minimal assembly required for catalysis. Complex I functions in the transfer of electrons from NADH to the respiratory chain. The immediate electron acceptor for the enzyme is believed to be ubiquinone (By similarity).
Domains: Oxidored_q6 (PF01058)

## Reactions
NADH+acceptor = NAD+reduced acceptor (experimental data)

## Pathways
Alzheimer disease (map05010); Doxorubicin Metabolism Pathway (SMP00650); Huntington disease (map05016); Oxidative phosphorylation (map00190); Parkinson disease (map05012)

## Associated metabolites
Fe2+; NAD; NADH; Sulfide; FAD; QH2; Ubiquinone-1; Ubiquinone-2; Ubiquinol 8; Coenzyme Q10; QH(2)

## Gene Ontology
Biological process: mitochondrial respiratory chain complex I assembly; small molecule metabolic process; mitochondrial electron transport, NADH to ubiquinone
Cellular component: mitochondrial respiratory chain complex I
Function: quinone binding; binding; catalytic activity; cofactor binding; oxidoreductase activity; oxidoreductase activity, acting on nadh or nadph; nadh dehydrogenase (ubiquinone) activity; nadh dehydrogenase activity; iron-sulfur cluster binding; metal cluster binding; nadh dehydrogenase (quinone) activity; 4 iron, 4 sulfur cluster binding
Molecular function: NADH dehydrogenase (ubiquinone) activity; 4 iron, 4 sulfur cluster binding; quinone binding; metal ion binding
Process: metabolic process; oxidation reduction

## References
PMID 15489334, PMID 15057824, PMID 12611891, PMID 8938450, PMID 10360771, PMID 10330338